microRNA: oar-miR-22-3p
Species: Ovis aries
Database: miRTarBase
Content: experimentally tested microRNA to target interactions; genes are those of the organism named

Repressed targets with strong evidence (1):
- MAPK3 (mitogen-activated protein kinase 3): Luciferase reporter assay, RNA-seq, qRT-PCR; PMID 33547667

Weak evidence from qRT-PCR, PMID 21223560 (1):
CYP19
